One subsystem of Kulyashov2020 - Genome-Scale Metabolic Model for Geobacillus icigianus (BioModels BIOMD0000001091), a genome-scale metabolic model of Geobacillus icigianus: 8 reactions and 45 genes.
The model assigns no subsystems; reactions are grouped by the KEGG pathway of their KEGG reaction, so a group may be only a fragment of its pathway.

1. (S)-3-Hydroxybutanoyl-CoA:NAD+ oxidoreductase, EC 1.1.1.211, 1.1.1.35
   (S)-3-Hydroxybutyryl-CoA + NAD ⇌ Acetoacetyl-CoA + H+ + NADH  (cytosol)
   Genes: (EP10_12560 and EP10_03770 and KFX35510.1 and EP10_17485) or (EP10_12560 and KFX35510.1 and EP10_03770 and EP10_17485)
   Rhea 30802; KEGG R01975; MetaNetX MNXR100541

2. Acetyl-CoA:acetyl-CoA C-acetyltransferase, EC 2.3.1.9
   2 Acetyl-CoA ⇌ Acetoacetyl-CoA + CoA  (cytosol)
   Genes: EP10_13755 or (EP10_03775 and EP10_12565 and EP10_18145 and EP10_17490) or (KFX35511.1 and EP10_17490 and KFX31217.1 and EP10_18145 and EP10_12565 and KFX31820.1 and EP10_03775 and KFX31002.1)
   Rhea 21039; KEGG R00238; MetaNetX MNXR95194

3. R04175
   2-Oxo-6-aminocaproate → delta1-Piperideine-2-carboxylate + H2O + H+  (cytosol)
   Rhea 31070; KEGG R04175; MetaNetX MNXR95853

4. N2-(D-1-carboxylethyl)-L-lysine:NADP+ oxidoreductase (L-lysine-forming), EC 1.5.1.16
   Lysopine + H2O + NADP ⇌ H+ + L-Lysine + NADPH + Pyruvate  (cytosol)
   Genes: EP10_18440 and KFX30946.1
   Rhea 17628, 17627; KEGG R00452; MetaNetX MNXR106537

5. L-lysine carboxy-lyase (cadaverine-forming), EC 4.1.1.18
   H+ + L-Lysine → Cadaverine + CO2  (cytosol)
   Genes: (EP10_14330 and KFX31625.1 and KFX36496.1) or KFX35725.1
   Rhea 22353, 22355; KEGG R00462; MetaNetX MNXR101256

6. N6-(L-1,3-Dicarboxypropyl)-L-lysine:NAD+ oxidoreductase, EC 1.5.1.9
   H2O + NAD + Saccharopine ⇌ 2-Aminoadipate 6-semialdehyde + L-Glutamate + H+ + NADH  (cytosol)
   Genes: KFX35668.1
   Rhea 24523; KEGG R02313; MetaNetX MNXR105347

7. (S)-3-Hydroxybutanoyl-CoA hydro-lyase, EC 4.2.1.17, 4.2.1.-, 4.2.1.55
   (S)-3-Hydroxybutyryl-CoA ⇌ Crotonyl-CoA + H2O  (cytosol)
   Genes: EP10_18135 and KFX34218.1 and KFX33335.1 and EP10_09775 and EP10_06060 and KFX31668.1 and EP10_12550 and KFX33662.1 and KFX34694.1 and KFX32533.1 and EP10_14565 and KFX31000.1 and EP10_12545 and KFX32534.1
   Rhea 26561; KEGG R03026; MetaNetX MNXR97883

8. Butanoyl-CoA:(acceptor) 2,3-oxidoreductase, EC 1.3.1.44, 1.3.8.1
   Crotonyl-CoA + H+ + NADH → Butyryl-CoA + NAD  (cytosol)
   Genes: EP10_08020 or (EP10_14010 and EP10_08725 and EP10_18130 and KFX33537.1 and EP10_18125 and EP10_02805 and EP10_15710 and EP10_17470 and EP10_13775 and EP10_13770)
   Rhea 46962, 52574; KEGG R01171; MetaNetX MNXR95305

Genes: EP10_14330, KFX31625.1, KFX36496.1, KFX35725.1, EP10_12560, EP10_03770, KFX35510.1, EP10_17485, EP10_13755, EP10_03775, EP10_12565, EP10_18145, EP10_17490, KFX35511.1, KFX31217.1, KFX31820.1, KFX31002.1, EP10_08020, EP10_14010, EP10_08725, EP10_18130, KFX33537.1, EP10_18125, EP10_02805, EP10_15710, EP10_17470, EP10_13775, EP10_13770, EP10_18440, KFX30946.1, KFX35668.1, EP10_18135, KFX34218.1, KFX33335.1, EP10_09775, EP10_06060, KFX31668.1, EP10_12550, KFX33662.1, KFX34694.1, KFX32533.1, EP10_14565, KFX31000.1, EP10_12545, KFX32534.1

Subsystem: Lysine degradation